One subsystem of Model Exported from COBRA Toolbox (BioModels MODEL2408040004), a genome-scale metabolic model of an unnamed organism: 12 reactions and 5 genes.

- R-2-Methylmalate <=> H2O + 2-Methylmaleate in the cytoplasm. VLI18 (EC 4.2.1.35), encoded by COBRAProtein188 or COBRAProtein189. ?? Not in metacyc
- H2O + 2-Methylmaleate <=> D-erythro-3-Methylmalate in the cytoplasm. VLI17 (EC 4.2.1.35), encoded by COBRAProtein188 or COBRAProtein189. ?? Not in metacyc
- NAD+ + D-erythro-3-Methylmalate => CO2 + Hydron + NADH + 2-Oxobutanoate in the cytoplasm. VLI16 (EC 1.1.1.85), encoded by COBRAProtein190. ?? Not in metacyc
- Pyruvate + 2-Oxobutanoate => CO2 + 2-Aceto-2-hydroxybutanoate in the cytoplasm. VLI2 (EC 2.2.1.6), no gene assigned.
- 2-Aceto-2-hydroxybutanoate <=> R-3-Hydroxy-3-methyl-2-oxopentanoate in the cytoplasm. VLI3 (EC 1.1.1.86), no gene assigned.
- Hydron + NADPH + R-3-Hydroxy-3-methyl-2-oxopentanoate => NADP+ + R-2,3-Dihydroxy-3-methylpentanoate in the cytoplasm. VLI4 (EC 1.1.1.86), no gene assigned.
- R-2,3-Dihydroxy-3-methylpentanoate => H2O + 3-Methyl-2-oxopentanoate in the cytoplasm. VLI5 (EC 4.2.1.9), encoded by COBRAProtein186.
- Hydron + NADPH + 3-Hydroxy-3-methyl-2-oxobutanoate => NADP+ + R-2,3-Dihydroxy-3-methylbutanoate in the cytoplasm. VLI8 (EC 1.1.1.86), no gene assigned.
- R-2,3-Dihydroxy-3-methylbutanoate => H2O + 3-Methyl-2-oxobutanoate in the cytoplasm. VLI9 (EC 4.2.1.9), encoded by COBRAProtein186.
- H2O + Acetyl-CoA + 3-Methyl-2-oxobutanoate => CoA + 2S-2-Isopropylmalate in the cytoplasm. PYR4 (EC 2.3.3.13), encoded by COBRAProtein113.
- 2 Pyruvate => CO2 + 2-Acetolactate in the cytoplasm. VLI19 (EC 2.2.1.6), no gene assigned.
- 2-Acetolactate => 3-Hydroxy-3-methyl-2-oxobutanoate in the cytoplasm. VLI7 (EC 1.1.1.86), no gene assigned.

Genes: COBRAProtein113, COBRAProtein186, COBRAProtein190, COBRAProtein188, COBRAProtein189

Subsystem: Valine, leucine and isoleucine biosynthesis